Mechanism of 16Alpha-OHE promoting pulmonary hypertension
Decoding the enigmatic estrogen paradox in pulmonary hypertension: delving into estrogen metabolites and metabolic enzymes. Qiang You, et al. Cell Mol Biol Lett. 2024;29(NA). PMC11653592, F2

The mechanism of 16α-OHE promoting pulmonary hypertension. In PASMCs, 16α-OHE1 binds with ERα to inhibit Nrf2, resulting in upregulation of Nox1 and Nox4, decreased antioxidants increased ROS production, and irreversible PTP oxidation. Activation of the p38MARK pathway leads to increased phosphorylation of CRE region and ATF-2, upregulation of cyclinD1, and promotion of cell oxidative damage and proliferation. Upregulation of miRNA-29 inhibits expression of PPARγ, further reducing CD36 and Glut4 and upregulating PFKP, resulting in insulin resistance and increased aerobic glycolysis of 16α-OHE1, which may promote cell, migration, and antiapoptosis by reducing BMPR2 levels and inhibiting the BMPR2-Smad1/5/8-ID1, BMPR2-AkT-Wnt/β-Catenin, and BMPR2-PPARγ-apoe signaling pathways through lysosomal activation. In PAECs, 16α-OHE1 binds with Erα to inhibit X17, upregulate HIF-2α, and increases cyclin D2 and E2F1, promoting cell proliferation. Additionally, 16α-OHE1 inhibits PPARγ and attenuates mitochondrial bioenergy and insulin resistance, leading to metabolic abnormalities. Inhibition of PPARγ and BMPR2 promotes EndoMT through inhibition of p-Smad1/5/8-Smad4 signaling and enhancement of TGF-β-Smad2/3-Smad4 signaling. E3 stimulates the expression of TNF and IL-6, potentially exerting a proinflammatory effect in PH. E3, estriol; 16α-OHE1/2, 16α-hydroxyestrone/16α-hydroxyestradiol; TNF, tumor necrosis factor; IL-6, interleukin-6; Nrf2, nuclear factor E2-related factor 2; SOD1, superoxide dismutase 1; ROS, reactive oxygen species; Nox1/4, nicotinamide adenine dinucleotide phosphate oxidase1/4; PTP, protein tyrosine phosphatases; p38MARK, p38 mitogen-activated protein kinase; CRE, cAMP response element; ATF-2, activating transcription factor 2; ERs, estrogen receptors; SOX17, SRY-related HMG-box 17; HIF-2α, hypoxia-inducible factor 2α; E2F1, E2F transcription factor 1; PPARγ, peroxisome proliferator-activated receptor γ; CD36, cluster of differentiation 36; Glut4, glucose transporters type 4; PFKP, platelet-type phosphofructokinase; BMPR2, bone morphogenetic protein receptor type II; Id1, DNA binding 1; Akt, protein kinase B; apoE, apolipoprotein E; TGF-β, transforming growth factor-β; EndoMT, endothelial-to-mesenchymal transition; PASMC, pulmonary artery smooth muscle cell; PAEC, pulmonary arterial endothelial cell

Text mining of the figure suggests these Homo sapiens genes: SOX17, CCND2, E2F1, CD36, SMAD2, SMAD3, SMAD4, BMPR2, SMAD5, SMAD1, TNF, APOE, ID1, NOX1, NOX4, PFKP, CCND1, SOD1, COIL
